# MCM family
Organism: Homo sapiens
Source: HGNC, mainclass

Members (9):
1. MCM2, MCM3, MCM4, MCM5, MCM6, MCM7, MCM8, MCM9, MCMDC2